Organism: Salmonella newport (strain SL254)

Sub-pathway: phosphatidylethanolamine from CDP-diacylglycerol
Step 2 of 2: Phosphatidylserine decarboxylase proenzyme, gene psd (SNSL254_A4709), UniProt B4T2Q7, EC 4.1.1.65
  a 1,2-diacyl-sn-glycero-3-phospho-L-serine + H(+) = a 1,2-diacyl-sn-glycero-3-phosphoethanolamine + CO2 [RHEA:20828]
  Cofactors: pyruvate
  Location: Cell membrane; Peripheral membrane protein
  Evidence for the pathway: by sequence model

Pathway: phosphatidylethanolamine biosynthesis (phospholipid metabolism) in Salmonella newport (strain SL254).
